LncRNAs participate in the regulation of the apoptotic pathways in NSCLC
Targeting lncRNAs in programmed cell death as a therapeutic strategy for non-small cell lung cancer. Yanqin Luo, et al. Cell Death Discov. 2022;8:159. PMC8980082, F2

A Apoptosis can be initiated through two fundamental pathways: the death-receptor–mediated extrinsic pathway or the intracellular organelle-based intrinsic pathway. The extrinsic pathway can be activated by multiple extra-cellular death ligands, such as Fas ligand (FasL), TNF-α and TNF-related apoptosis-inducing ligand (TRAIL). The binding of ligands and their corresponding membrane death receptors then recruits death adaptor proteins, such as Fas-associated death domain (FADD) and TNF receptor-associated death domain (TRADD), to the death receptors. Subsequently, the oligomerized receptors and recruited adaptor proteins form the death-inducing signalling complex (DISC), which binds to pro-caspase-8 and triggers its activation. Active caspase-8 further proteolytically cleaves and promotes the activation of downstream apoptotic effector proteins caspase-3/6/7, and ultimately apoptosis. Various cytotoxic stimuli and cellular stresses activate the intrinsic pathway by inducing increased expression of BH3-only proteins (BIM, BAD, etc.) and inhibiting anti-apoptotic Bcl-2 proteins (Bcl-2, Bcl-xl, etc.). Activation of the pro-apoptotic effectors Bax and Bak ultimately causes mitochondrial outer membrane permeabilization (MOMP), which induces the release of cytochrome C. Cytochrome C engages apoptotic peptidase-activating factor 1 (APAF-1), subsequently triggers the activation of caspase-9 and in turn downstream effectors caspase-3/6/7, eventually contributing to apoptosis. In addition, active caspase-8 also engages the intrinsic apoptotic pathway indirectly through proteolytic activation of the pro-apoptotic protein BID into tBID. Moreover, the inhibitors of apoptosis proteins (IAPs), such as X-linked inhibitor of apoptosis protein (XIAP) and survivin, play a negative role in modulating both the extrinsic pathway and the intrinsic pathway by potently inhibiting key executioner caspase-3/7 activation and suppressing the initiator caspase-9 activity. B Various lncRNAs, including oncogenic lncRNAs (red box, high expression in NSCLC) and tumour-suppressive lncRNAs (blue box, low expression in NSCLC), participate in lung cancer-associated apoptosis by regulating apoptosis-related proteins.

Text mining of the figure suggests these Homo sapiens genes: SNHG6, XIST, HOTAIR, TRADD, CASC19, LINC01288, XIAP, SNHG12, LINC00511, MIR503HG, PANDAR, MINCR, FADD, BID, BAD, MEG3, BAX, PCAT6, BCL2
